Automatic matches of the figure's words to Homo sapiens gene names (unchecked): EGF, EGFR, SOX9, FOXK2, MIR204, MIR602

Caption: Transcriptional regulation of FOXK2. FOXK2 is regulated at transcriptional level by multiple mechanisms. Several miRNAs, including miR-140-3P, miR-1271-6P, miR-204, miR-30a-3p, miR-602, miR-148a-3p52, and miR-93-5p51 exert inhibitory effects on FOXK2 transcription. However, circRNAs such as circHIPK3, circITCH, and circUBAP2 act as miRNA sponges, relieving their inhibitory effects on FOXK2. Conversely, transcriptional activation of FOXK2 can be facilitated by SOX9 and EGF. EGF activates intracellular signaling pathways, including NF-kB pathway, ultimately leading to the activation of FOXK2 transcription through recognition of EGFR. Notably, the transcriptional regulation of FOXK2 can elicit both promotive and suppressive impacts on cellular proliferation
Paper: Emerging roles of FOXK2 in cancers and metabolic disorders. Xiaoke Xing, et al. Front Oncol. 2024;14(NA). PMC11089157, F3
Pathway figure: Transcriptional regulation of FOXK2
